Operon: yghU
Species: Escherichia coli K-12 MG1655
Database: RegulonDB 14.5
Location: 3138727-3139593, forward strand
Promoter sequences: the transcription start is the capital letter

Genes in order:
1. yghU (b2989): disulfide reductase / organic hydroperoxide reductase

Transcription units:
- yghU, from promoter yghUp, start -27 from yghU, sequence tggcgcaaagggttaaaaaattcacattctgtacagcaagtgacctgctacactgcttcaAcactaccactcagaaggcaa. Weak evidence.
